Relations of Homo sapiens DPEP3 in Comparative Toxicogenomics Database, through Pathway Commons
This database curates links between chemicals and genes. Its gene-to-gene pairs are inferred by rule, often only because both genes are linked to the same chemical, so the cited papers may not show a direct effect.

DPEP3 has its expression controlled by ESR2 [PMID 20404318]; NOG [PMID 27188386].
DPEP3 is affected by 17beta-estradiol [PMID 20404318]; benzo[a]pyrene [PMID 27901495]; cetrorelix [PMID 18160741]; desogestrel [PMID 18160741]; dorsomorphin [PMID 27188386]; entinostat [PMID 26272509, 27188386]; ozone [PMID 35430440]; propanal [PMID 26079696]; testosterone enanthate [PMID 18160741]; valproic acid [PMID 29154799].